MNXR196474: 1-beta-Aspartyl-N-acetyl-D-glucosaminylamine L-asparaginohydrolase

Reaction: L-asparagine + N-acetyl-beta-D-glucosamine = N(4)-(beta-N-acetyl-D-glucosaminyl)-L-asparagine + H2O
Mass and charge balanced.
Compounds:
- L-asparagine (MNXM1107821; chebi:58048), C4H8N2O3, charge 0, SMILES NC(=O)C[C@H]([NH3+])C(=O)[O-]
- N-acetyl-beta-D-glucosamine (MNXM2138; chebi:28009), C8H15NO6, charge 0, SMILES CC(=O)N[C@@H]1[C@@H](O)[C@H](O)[C@@H](CO)O[C@H]1O
- N(4)-(beta-N-acetyl-D-glucosaminyl)-L-asparagine (MNXM2256; chebi:58080), C12H21N3O8, charge 0, SMILES CC(=O)N[C@@H]1[C@@H](O)[C@H](O)[C@@H](CO)O[C@H]1NC(=O)C[C@H]([NH3+])C(=O)[O-]
- H2O (WATER; mnx:WATER), H2O, charge 0, SMILES [H]O[H]
EC numbers: 3.2.2.11 (beta-aspartyl-N-acetylglucosaminidase)

The same reaction in each source database:
- ModelSEED rxn15163 (1-beta-Aspartyl-N-acetyl-D-glucosaminylamine L-asparaginohydrolase; 1-beta-aspartyl-N-acetyl-D-glucosaminylamine L-asparaginohydrolase; R01266; beta-aspartyl-N-acetylglucosaminidase; beta-aspartylacetylglucosaminidase): H2O + N4-(Acetyl-beta-D-glucosaminyl)asparagine = L-Asparagine + N-Acetyl-beta-D-glucosamine
